Organism: Homo sapiens
Source: PhosphoSitePlus regulatory sites

Modified sites with a known effect (1):
- K186 ubiquitylation: RNIENSDkAIKLLEH | domain BAG | function: protein degradation; molecular association, regulation | process: apoptosis, induced | protein binding: LOXL1 (disrupted) | PMID 32424143

Protein: BAG2 (BAG cochaperone 2)
Protein type: Apoptosis
UniProt: O95816
